Energy metabolism and lactate-mediated responses
Neuroprotection of the inner retina: Müller cells and lactate. Rupali Vohra, et al. Neural Regen Res. 2018 Oct;13(10):1741-1742. PMC6128066, F1

Effects of energy metabolism and lactate-mediated responses in inner retinal synapses.Müller cells receive energy substrates from either blood glucose or from extracellular lactate within the retina. Both energy substrates are able to enter the tricarboxylic acid cycle (TCA) cycle as Acetyl coenzyme A (AcetylcoA) formed by pyruvate, resulting in production of adenosine triphosphate (ATP) in the mitochondria. Lactate, however, is also shuttled to surrounding nerve cells, such as BPCs and RGCs, where it may be used as an energy substrate. Moreover, lactate may also function as a signaling molecule by G protein-coupled receptor 81 (GPR81) activation, which results in a Gi-mediated pathway inhibition of adenylate cyclase (AC) followed by reduced cyclic adenosine monophosphate (cAMP) levels. In turn, this will result in diminished neurotransmitter release. Additionally, Müller cells take up extracellular glutamate to prevent excitotoxic damage of the RGC. GLUT: Glucose transporter; MCTs: monocarboxylate transporters; EAAT: excitatory amino acid transporter; NMDA: N-methyl-D-asparate; RGC: retinal ganglion cell; BPC: bipolar cell.
